EC 4.1.99.3: deoxyribodipyrimidine photo-lyase (BRENDA) (part 11 of 11)
Reaction: cyclobutadipyrimidine (in DNA) = 2 pyrimidine residues (in DNA)

Protein in Halobacterium salinarum ATCC 7000922: phr (Q9HQ46) [Vechtomova 2020]
Natural substrates and products in Halobacterium salinarum ATCC 7000922: cyclobutadipyrimidine (in DNA) -> 2 pyrimidine residues (in DNA) [Vechtomova 2020]

Protein in Methanohalophilus mahii DSM 5219: Mmah_0410 (D5E9U1) [Vechtomova 2020]
Natural substrates and products in Methanohalophilus mahii DSM 5219: cyclobutadipyrimidine (in DNA) -> 2 pyrimidine residues (in DNA) [Vechtomova 2020]

Protein in Methanothermobacter thermautotrophicus DSM 1053: phr (P12769) [Vechtomova 2020]
Natural substrates and products in Methanothermobacter thermautotrophicus DSM 1053: cyclobutadipyrimidine (in DNA) -> 2 pyrimidine residues (in DNA) [Vechtomova 2020]

Protein in myxoma virus Lausanne: m127L (Q9Q8H4) [Vechtomova 2020]
Natural substrates and products in myxoma virus Lausanne: cyclobutadipyrimidine (in DNA) -> 2 pyrimidine residues (in DNA) [Vechtomova 2020]

Protein in Neurospora crassa DSM 1257: phr (P27526) [Vechtomova 2020]
Natural substrates and products in Neurospora crassa DSM 1257: cyclobutadipyrimidine (in DNA) -> 2 pyrimidine residues (in DNA) [Vechtomova 2020]

Protein in Picrophilus oshimae DSM 9790: Q6L055 [Vechtomova 2020]
Natural substrates and products in Picrophilus oshimae DSM 9790: cyclobutadipyrimidine (in DNA) -> 2 pyrimidine residues (in DNA) [Vechtomova 2020]

Protein in Polynucleobacter asymbioticus DSM 18221: Pnuc_0241 (A4SVE8) [Vechtomova 2020]
Natural substrates and products in Polynucleobacter asymbioticus DSM 18221: cyclobutadipyrimidine (in DNA) -> 2 pyrimidine residues (in DNA) [Vechtomova 2020]

Protein in Rhodobacter capsulatus ATCC BAA-309: phrB (D5APW6) [Vechtomova 2020]
Natural substrates and products in Rhodobacter capsulatus ATCC BAA-309: cyclobutadipyrimidine (in DNA) -> 2 pyrimidine residues (in DNA) [Vechtomova 2020]

Protein in Rhodopirellula baltica DSM 10527: phr (Q7UFL3) [Vechtomova 2020]
Natural substrates and products in Rhodopirellula baltica DSM 10527: cyclobutadipyrimidine (in DNA) -> 2 pyrimidine residues (in DNA) [Vechtomova 2020]

Protein in Salinibacter ruber DSM 13855: phrB (Q2S3L9) [Vechtomova 2020]
Natural substrates and products in Salinibacter ruber DSM 13855: cyclobutadipyrimidine (in DNA) -> 2 pyrimidine residues (in DNA) [Vechtomova 2020]

Protein in Sulfurisphaera tokodaii DSM 16993: phr (F9VNB1) [Vechtomova 2020]
Natural substrates and products in Sulfurisphaera tokodaii DSM 16993: cyclobutadipyrimidine (in DNA) -> 2 pyrimidine residues (in DNA) [Vechtomova 2020]

Protein in Thermus thermophilus DSM 579: phr (P61497) [Vechtomova 2020]
Natural substrates and products in Thermus thermophilus DSM 579: cyclobutadipyrimidine (in DNA) -> 2 pyrimidine residues (in DNA) [Vechtomova 2020]

Protein in Trichoderma atroviride ATCC 20476: PHR1 (G9PA82) [Vechtomova 2020]
Natural substrates and products in Trichoderma atroviride ATCC 20476: cyclobutadipyrimidine (in DNA) -> 2 pyrimidine residues (in DNA) [Vechtomova 2020]

Protein in Vibrio cholerae ATCC 39315: phrA (Q9KNA8) [Vechtomova 2020]
Natural substrates and products in Vibrio cholerae ATCC 39315: cyclobutadipyrimidine (in DNA) -> 2 pyrimidine residues (in DNA) [Vechtomova 2020]

Protein in no activity in mammalia: studied in [Thoma 1999]

Protein in no activity in Prochlorococcus marinus: strains MIT 9303, MIT 9313 and CCMP1375 [Goosen 2008]

Protein in no acitivity in Haemophilus influenzae: studied in [Sancar 2008]

Protein in Prochlorococcus sp. MED4: studied in [Osburne 2010]

Protein in no activity in Ashbya gossypii / no activity in Caenorhabditis briggsae / no activity in Caenorhabditis elegans / no activity in Candida albicans / no activity in Cryptococcus neoformans / no activity in Dictyostelium discoideum / no activity in Guillardia theta / no activity in Homo sapiens / no activity in Schizosaccharomyces pombe / no activity in Yarrowia lipolytica: studied in [Lucas-Lledo 2009]

Protein in Acinetobacter sp. Ver3: F5ASF3 (gene CL42_09140; UV-resistant strain isolated from high-altitude Andean lakes in Argentinean Puna, gene CL42_09140) [Albarracin 2014]

Protein in Oryza meridionalis W1299 / Oryza meridionalis W1629: studied in [Teranishi 2013]

Protein in Oryza sativa Japonica Group Sasanishiki: PHR (Q6F6A2) (subsp. japonica, gene phr) [Teranishi 2013]

References:
[Thoma 1999] Thoma, F. Light and dark in chromatin repair: repair of UV-induced DNA lesions by photolyase and nucleotide excision repair (1999), EMBO J., 18, 6585-6598.
[Goosen 2008] Goosen, N.; Moolenaar, G.F. Repair of UV damage in bacteria (2008), DNA Repair, 7, 353-379.
[Sancar 2008] Sancar, A. Structure and function of photolyase and in vivo enzymology: 50th Anniversary (2008), J. Biol. Chem., 283, 32153-32157.
[Osburne 2010] Osburne, M.S.; Holmbeck, B.M.; Frias-Lopez, J.; Steen, R.; Huang, K.; Kelly, L.; Coe, A.; Waraska, K.; Gagne, A.; Chisholm, S.W. UV hyper-resistance in Prochlorococcus MED4 results from a single base pair deletion just upstream of an operon encoding nudix hydrolase and photolyase (2010), Environ. Microbiol., 12, 1978-1988.
[Lucas-Lledo 2009] Lucas-Lledo, J.I.; Lynch, M. Evolution of mutation rates: phylogenomic analysis of the photolyase/cryptochrome family (2009), Mol. Biol. Evol., 26, 1143-1153.
[Albarracin 2014] Albarracin, V.H.; Simon, J.; Pathak, G.P.; Valle, L.; Douki, T.; Cadet, J.; Borsarelli, C.D.; Farias, M.E.; Gaertner, W. First characterisation of a CPD-class I photolyase from a UV-resistant extremophile isolated from high-altitude Andean lakes (2014), Photochem. Photobiol. Sci., 13, 739-750.
[Teranishi 2013] Teranishi, M.; Nakamura, K.; Furukawa, H.; Hidema, J. Identification of a phosphorylation site in cyclobutane pyrimidine dimer photolyase of rice (2013), Plant Physiol. Biochem., 63, 24-29.
[Vechtomova 2020] Vechtomova, Y.L.; Telegina, T.A.; Kritsky, M.S. Evolution of proteins of the DNA photolyase/cryptochrome family (2020), Biochemistry, 85, S131-S153.